A human gene variant entry

Variations:
- mutations; OmimVar: 600725

Networks:
- HH signaling (nt06501)

Diseases:
- Holoprosencephaly (H00267)
- Microphthalmia (H01027)

The variant described above: SHH mutation
KEGG variant 6469v2, Homo sapiens
Type: 
Gene: SHH  sonic hedgehog signaling molecule

References:
- Sasai N et al. Hedgehog Signal and Genetic Disorders. Front Genet 10:1103 (2019) PMID:31781166
